Pathway figure: Signaling Pathways Involved in Diabetic Renal Fibrosis
Paper: Signaling Pathways Involved in Diabetic Renal Fibrosis. Yuqing Zhang, et al. Front Cell Dev Biol. 2021;9:696542. PMC8314387, F2
Candidate Homo sapiens genes, from OCR of the figure and alias matching: SMAD7, SMAD2, SMAD3, SMAD4
Candidate Mus musculus genes, from OCR of the figure and alias matching: Smad7, Tgfbr2, Smad2, Smad3, Smad4

Caption: The canonical TGF-β signaling pathway. Activated TGF-β binds to its type II receptor and type I serine/threonine kinase receptors and thus phosphorylates Smad2 and Smad3. Smad7 is one of the inhibitory Smads that inhibit the signals from the serine/threonine kinase receptors. Smad2/3 then forms an oligomeric complex with Smad4, which translocates into the nucleus to regulate the transcription of target genes. The activation of the TGF-β signaling pathway drives renal cells into myofibroblasts, which secrete collagens and fibronectins to promote renal fibrosis.
